Subunit: VNN1
Organism: Homo sapiens

Complexes listed under this subunit:
VNN1 x2 [PDB; PDB:4cyg, PDB:4cyf, PDB:9izl]